# Type I interferon to Jak-STAT signaling pathway
KEGG network element N01558, Homo sapiens
Type: Reference

## Definition
(IFNA,IFNB1,IFNW1,IFNK,IFNE) -> (IFNAR1+IFNAR2) -> (JAK1+TYK2) -> (STAT1+STAT2) == IRF9

## Steps
1) (IFNA,IFNB1,IFNW1,IFNK,IFNE) (((IFNA1, IFNA2, IFNA4, IFNA5, IFNA6, IFNA7, IFNA8, IFNA10, IFNA13, IFNA14, IFNA16, IFNA17, IFNA21), IFNB1, IFNW1, IFNK, IFNE)) activates (IFNAR1+IFNAR2).
2) (IFNAR1+IFNAR2) activates (JAK1+TYK2).
3) (JAK1+TYK2) activates (STAT1+STAT2).
4) (STAT1+STAT2) forms a complex with IRF9.

## Genes
IFNA1; interferon alpha 1 (GeneID 3439)
IFNA2; interferon alpha 2 (GeneID 3440)
IFNA4; interferon alpha 4 (GeneID 3441)
IFNA5; interferon alpha 5 (GeneID 3442)
IFNA6; interferon alpha 6 (GeneID 3443)
IFNA7; interferon alpha 7 (GeneID 3444)
IFNA8; interferon alpha 8 (GeneID 3445)
IFNA10; interferon alpha 10 (GeneID 3446)
IFNA13; interferon alpha 13 (GeneID 3447)
IFNA14; interferon alpha 14 (GeneID 3448)
IFNA16; interferon alpha 16 (GeneID 3449)
IFNA17; interferon alpha 17 (GeneID 3451)
IFNA21; interferon alpha 21 (GeneID 3452)
IFNB1; interferon beta 1 (GeneID 3456)
IFNW1; interferon omega 1 (GeneID 3467)
IFNK; interferon kappa (GeneID 56832)
IFNE; interferon epsilon (GeneID 338376)
IFNAR1; interferon alpha and beta receptor subunit 1 (GeneID 3454)
IFNAR2; interferon alpha and beta receptor subunit 2 (GeneID 3455)
JAK1; Janus kinase 1 (GeneID 3716)
TYK2; tyrosine kinase 2 (GeneID 7297)
STAT1; signal transducer and activator of transcription 1 (GeneID 6772)
STAT2; signal transducer and activator of transcription 2 (GeneID 6773)
IRF9; interferon regulatory factor 9 (GeneID 10379)

## Network maps
JAK-STAT signaling (nt06518)

## Pathways
JAK-STAT signaling pathway (hsa04630)

## References
Morris R et al. The molecular details of cytokine signaling via the JAK/STAT pathway. Protein Sci 27:1984-2009 (2018) doi:10.1002/pro.3519
Salas A et al. JAK-STAT pathway targeting for the treatment of inflammatory bowel disease. Nat Rev Gastroenterol Hepatol 17:323-337 (2020) doi:10.1038/s41575-020-0273-0
